Ctsa (MGI:MGI:97748)
GO-CAM causal activity model. Organism: Mus musculus.

Annotated activities:
- Ctsa has protein binding; input Neu1 [PMID 9425240]
Other statements:
- Ctsa (located in mitochondrion (part of brain)) [PMID 14651853]
- Ctsa (located in mitochondrion (part of heart)) [PMID 14651853]
- Ctsa (located in mitochondrion (part of liver)) [PMID 14651853]
- Ctsa (located in mitochondrion (part of metanephros)) [PMID 14651853]